Sincalide
Mus musculus, Comparative Toxicogenomics Database, MeSH D012844

Effects on cell and tissue processes:
- Sincalide inhibits the reaction [platycodin D results in decreased behavioral response to pain] (PMID 12357389)
